T-box(Trp) regulon
Clostridium tetani E88, RegPrecise 3

Biological process: Amino acid metabolism
Effector: Trp-tRNA
Regulator family: RF00230
Regulog: T-box(Trp) - Clostridiaceae
Regulator type: RNA regulatory element
Size: 1 genes in 1 operons
Method: comparative genomics reconstruction; positions are relative to the first gene's start codon

Regulated operons:
Operon trpP
  Element: GAAATTCGTTGATAA... at -375 (score 109.3)
  trpP (CTC00833): Substrate-specific component TrpP of tryptophan ECF transporter
